Terlakiren (USAN/INN)
KEGG drug D03743

Properties
  Formula: C31H48N4O7S
  Exact mass: 620.3244
  Mol weight: 620.80

Efficacy
  Antihypertensive, Renin inhibitor

Targets
  REN

Pathways of the targets
  Renin-angiotensin system (hsa04614)

Interactions
  Drug interaction

Class
  Cardiovascular agent
  DG01925  Renin-angiotensin system inhibitor
  DG01923  Renin inhibitor
  DG03231  Antihypertensive
  DG01923  Renin inhibitor

Classification
  Drug groups > Cardiovascular agent > DG01925  Renin-angiotensin system inhibitor > DG01923  Renin inhibitor
  Drug groups > Cardiovascular agent > DG03231  Antihypertensive > DG01923  Renin inhibitor
  Target-based classification of drugs > Peptidases and inhibitors > Aspartic peptidases > Pepsin family > REN

Cross-references
  CAS: 119625-78-4
  PubChem: 17397832
  ChEBI: 177676
  PDB-CCD: 2ZS[PDBj]
  LigandBox: D03743
  NIKKAJI: J423.588F
